One subsystem of iAM_Pf480, a genome-scale metabolic model of Plasmodium falciparum 3D7: 1 reaction.
The model file names no subsystems; reactions are grouped by the subsystem or pathway that their identifiers have in BiGG, VMH, KEGG or MetaCyc, so a group may be only a fragment of its pathway.

reaction | equation | compartment | EC | gene rule | PMID
Fatty acid transport,C14:0 (Plastid to cytosol) | Tetradecanoate (n-C14:0) [chloroplast] ⇌ Tetradecanoate (n-C14:0) [cytosol] | several | - | - | -

Subsystem: Transport, fatty acids